Caption: Simplified overview of the main fluxes involved in one-carbon metabolism (inspired by reference []). One-carbon cycles act as a biochemical network to sustain fundamental physiological functions, overall DNA and histone methylation, dNTP synthesis, and GSH generation (red rectangles). Several molecular inputs (green rectangles) actively fuel the pathway, generating a number of intermediate metabolites (grey rectangles) through which carbon units are cycled. Abbreviations: dihydrofolate (DHF); tetrahydrofolate (THF); methyltetrahydrofolate (MTHF); formyltetrahydrofolate (FTHF); dimethylglycine (DMG); methionine (MET); S-adenosylmethionine (SAM); S-adenosylhomocysteine (SAH); cysteine (CYS); glutathione (GSH).
Paper: One-Carbon Metabolism: Biological Players in Epithelial Ovarian Cancer. Andrea Rizzo, et al. Int J Mol Sci. 2018 Jul;19(7):2092. PMC6073728, F1
Pathway figure: Simplified overview of the main fluxes involved in one-carbon metabolism (inspired by reference )
